KLK12: pathway-derived functional interactions
Reactome functional interaction network. Organism: Homo sapiens.

- KLK12 is functionally linked, without direction, to [same complex, shared input] SPINK6.